Pathway: protein pupylation
Organism: Bifidobacterium adolescentis (strain ATCC 15703 / DSM 20083 / NCTC 11814 / E194a)

Class: Protein modification

Member: Pup--protein ligase, gene pafA (BAD_0549), UniProt A1A0U7, EC 6.3.1.19
  ATP + [prokaryotic ubiquitin-like protein]-L-glutamate + [protein]-L-lysine = ADP + phosphate + N(6)-([prokaryotic ubiquitin-like protein]-gamma-L-glutamyl)-[protein]-L-lysine.
  Function: Catalyzes the covalent attachment of the prokaryotic ubiquitin-like protein modifier Pup to the proteasomal substrate proteins, thereby targeting them for proteasomal degradation. This tagging system is termed pupylation. The ligation reaction involves the side-chain carboxylate of the C-terminal glutamate of Pup and the side-chain amino group of a substrate lysine.
  Evidence for the pathway: by sequence model
